# sn-glycerol-3-phosphate:NADP+ 1-oxidoreductase
KEGG reaction R00845

## Equation
sn-Glycerol 3-phosphate + NADP+ <=> D-Glyceraldehyde 3-phosphate + NADPH + H+

## Compounds
* NADPH (C00005, C21H30N7O17P3)
* NADP+ (C00006, C21H29N7O17P3)
* H+ (C00080, H)
* sn-Glycerol 3-phosphate (C00093, C3H9O6P)
* D-Glyceraldehyde 3-phosphate (C00118, C3H7O6P)

## Substrate-product pairs
* NADPH / NADP+ (RC00001)
* sn-Glycerol 3-phosphate / D-Glyceraldehyde 3-phosphate (RC00396)

## Enzymes
* glycerol-3-phosphate 1-dehydrogenase (NADP+) (EC 1.1.1.177)

## Cross-references
* RHEA: 19776
